# mmu-miR-465c-5p

Organism: Mus musculus
Source: miRTarBase
Content: experimentally tested microRNA to target interactions; genes are those of the organism named

Weak evidence from HITS-CLIP, PMID 21258322 (5):
Gid4, Hltf, Nkain3, Thrb, Ybx1

Weak evidence from HITS-CLIP, PMID 23142080 (3):
- Dapk1 (death associated protein kinase 1)
- Tfap2b (transcription factor AP-2 beta)
- Arl4a (ADP-ribosylation factor-like 4A)

Weak evidence from HITS-CLIP, PMID 23597149 (1):
Ppp1r1c

Weak evidence from HITS-CLIP, PMID 25083871 (11):
Sim1, Veph1, Krtap9-20, Rlig1, Cdc37, Tirap, Tbc1d24, Map3k1, Setd7, 4930563E22Rik, Ybey
